MNXR137276: Microsomal beta-keto-reductase

Reaction: 3-hydroxy-C26-CoA + NADP(+) = 3-keto-C26-CoA + NADPH
Not balanced or not checked.
Compounds:
- 3-hydroxy-C26-CoA (MNXM10016; seedM:cpd16775)
- NADP(+) (MNXM5; chebi:58349), C21H25N7O17P3, charge -3, SMILES NC(=O)C1=CC=C[N+]([C@@H]2O[C@H](COP(=O)([O-])OP(=O)([O-])OC[C@H]3O[C@@H](N4C=NC5=C4N=CN=C5N)[C@H](OP(=O)([O-])[O-])[C@@H]3O)[C@@H](O)[C@H]2O)=C1
- 3-keto-C26-CoA (MNXM10047; seedM:cpd16787)
- NADPH (MNXM738702; chebi:57783), C21H26N7O17P3, charge -4, SMILES NC(=O)C1=CN([C@@H]2O[C@H](COP(=O)([O-])OP(=O)([O-])OC[C@H]3O[C@@H](N4C=NC5=C4N=CN=C5N)[C@H](OP(=O)([O-])[O-])[C@@H]3O)[C@@H](O)[C@H]2O)C=CC1

The same reaction in each source database:
- ModelSEED rxn13005 (Microsomal beta-keto-reductase; IFA38_7): NADPH + H+ + 3-keto-C26-CoA = NADP + 3-hydroxy-C26-CoA
